Relations of Homo sapiens LCE6A in Comparative Toxicogenomics Database, through Pathway Commons

LCE6A is affected by Arsenic [PMID 32525701]; Lactic Acid [PMID 30851411]; aflatoxin B1 [PMID 27153756]; benzo[a]pyrene [PMID 27901495]; valproic acid [PMID 29154799].